WASH2P: innate immunity interactions
Curated in InnateDB. Organism: Homo sapiens.

APP physically associates with WASH2P (physical association). protein array, PMID 21832049